Mir125b-1 (MGI:MGI:2676810)
Organism: Mus musculus
Type: Gene Ontology causal activity model

Annotated activities:
- Mir125b-1 acts causally upstream of or within juxtaglomerular apparatus development [PMID 21993888]
- Mir125b-1 acts causally upstream of or within long-term synaptic potentiation [PMID 25858512]
- Mir125b-1 acts causally upstream of or within ossification [PMID 25751060]
- Mir125b-1 acts causally upstream of or within cellular response to mechanical stimulus [PMID 25959411]
- Mir125b-1 acts causally upstream of or within hematopoietic stem cell differentiation (occurs in bone marrow) [PMID 20660734]
- Mir125b-1 acts causally upstream of or within positive regulation of gene expression (input Smtn) [PMID 21993888]
- Mir125b-1 acts causally upstream of or within cellular response to tumor necrosis factor [PMID 19188425]
- Mir125b-1 acts causally upstream of or within cellular response to estrogen stimulus [PMID 18791161]
- Mir125b-1 acts causally upstream of or within cellular response to leukemia inhibitory factor [PMID 20439489]
- Mir125b-1 acts causally upstream of or within sensory perception of sound [PMID 23646144]
- Mir125b-1 acts causally upstream of or within common myeloid progenitor cell proliferation (acts on population of myeloid cell) [PMID 20660734]